Dimethylallyl diphosphate = Isopentenyl diphosphate ( Steroids metabolism )
Source: INOH, through Pathway Commons. Organism: Homo sapiens.
The pairs below are inferred automatically from reactions and complexes. Any citations are for those, not for the pair itself. Where INOH names a whole class, such as kinases, every member is listed, tested or not.

Binary relations derived from the pathway's reactions:
- Each of prenyl diphosphate, isopentenyl diphosphate is consumed under control of IDI1, IDI2.
- prenyl diphosphate is used to produce isopentenyl diphosphate.
- isopentenyl diphosphate is used to produce prenyl diphosphate.
- Each of IDI1, IDI2 controls production of prenyl diphosphate [PMID 8806705]; isopentenyl diphosphate.

Genes (2): IDI1, IDI2
Small molecules (2): isopentenyl diphosphate; prenyl diphosphate